A mathematical model

Compartments: Extraclellular; Cytosol; ER; ERM; PM

Species
- Diacylglycerol [PM]: symbol DAG_PM; initial 2000
- Phospholipase C [PM]: symbol PLC_PM; initial 100
- Phosphatidylinositol [PM]: symbol PI_PM; initial 142857
- 1-Phosphatidylinositol-4,5-bisphosphate phosphodiesterase [PM]: symbol PLC_act_PM; initial 0
- Inositol-1,4,5-trisphosphate [Cytosol]: symbol IP3s_Cyt; initial 0.16
- PIP2Sink_PM [PM]: initial 2997
- PIP2_bound_PM [PM]: initial 36003
- stimulus [PM]: symbol stim_PM; initial ((x > 1.75) && (x < 2.25) && (y > 2.2) && (y < 2.95) && (z < 0.65) && (x > 2.8) && (x < 3.4) && (y > 3.13) && (y < 3.5) && (z < 0.86) && (x > 1.6) && (x < 2.36) && (y > 1.6) && (y < 2.25) && (z < 0.65))
- Phosphatidylinositolbisphosphate [PM]: symbol PIP2_PM; initial 4000
- Phosphatidylinositol 4-phosphate [PM]: symbol PIP_PM; initial 2857

Reactions
1. IP3sdeg: Inositol-1,4,5-trisphosphate [Cytosol] => (nothing)
   rate = (Kdeg * (IP3s_Cyt - IP3_basal))
   with IP3_basal = 0.16 uM, Kdeg = 0.14 s-1
   in Cytosol
2. PIPSyn: Phosphatidylinositol [PM] <=> Phosphatidylinositol 4-phosphate [PM]
   modifier: stimulus [PM]
   rate = (stim_PM * (Ratebasal_PIPsyn + Ratestim_PIPsyn) * PI_PM)
   with Ratestim_PIPsyn = (kStimSynPIP * exp( - ((t - tauPIPsyn) / PIPsyndecay)) * (t > tauPIPsyn)) s-1, Ratebasal_PIPsyn = (0.581 * (PIP_PM < PIP_basal) * kBasalSynPIP * ( - 1.0 + exp(((PIP_basal - PIP_PM) / PIP_basal)))) s-1, kBasalSynPIP = 0.0015 s-1, PIP_basal = 2857 molecules.um-2, tauPIPsyn = 0.05 s, PIPsyndecay = 10 s, kStimSynPIP = 0.01 s-1
   in PM
3. PIP2Syn: Phosphatidylinositol 4-phosphate [PM] <=> Phosphatidylinositolbisphosphate [PM]
   modifier: stimulus [PM]
   rate = (((stim_PM * Rate_PIP2SynStim) + Rate_PIP2Synbasal) * PIP_PM)
   with Rate_PIP2Synbasal = (0.581 * (PIP2_PM < PIP2_basal) * kBasalSynPIP2 * ( - 1.0 + exp(((PIP2_basal - PIP2_PM) / PIP2_basal)))) s-1, Rate_PIP2SynStim = (kStimSynPIP2 * exp( - ((t - tauPIP2syn) / PIP2syndecay)) * (t > tauPIP2syn)) s-1, kStimSynPIP2 = 0.01 s-1, tauPIP2syn = 0.05 s, PIP2syndecay = 10 s, PIP2_basal = 1072 molecules.um-2, kBasalSynPIP2 = 0.045 s-1
   in PM
4. PIP2_hyd: Phosphatidylinositolbisphosphate [PM] <=> Diacylglycerol [PM] + Inositol-1,4,5-trisphosphate [Cytosol]
   modifier: 1-Phosphatidylinositol-4,5-bisphosphate phosphodiesterase [PM] (raises the rate)
   rate = (k_PIP2hyd * PIP2_PM * PLC_act_PM)
   with k_PIP2hyd = 1.188 um2.molecules-1.s-1
   in PM
5. PLCact: Phospholipase C [PM] <=> 1-Phosphatidylinositol-4,5-bisphosphate phosphodiesterase [PM]
   modifier: stimulus [PM]
   rate = ((KfPLCact * PLC_PM * stim_PM * signal) - (krPLCact * PLC_act_PM))
   with KfPLCact = 1000 um2.molecules-1.s-1, krPLCact = 10 s-1, signal = ((t > tau0) * exp( - ((t - tau0) / stimdecay))) 1, stimdecay = 6 s, tau0 = 0.05 s
   in PM
6. PIP2Binding: Phosphatidylinositolbisphosphate [PM] + PIP2Sink_PM [PM] <=> PIP2_bound_PM [PM]
   rate = (((Kf * PIP2_PM) * PIP2Sink_PM) - (Kr * PIP2_bound_PM))
   with Kf = 0.003 um2.s-1.molecules-1, Kr = 1 s-1
   in PM
7. PIP2_hyd1: PIP2_bound_PM [PM] <=> Diacylglycerol [PM] + Inositol-1,4,5-trisphosphate [Cytosol] + PIP2Sink_PM [PM]
   modifier: 1-Phosphatidylinositol-4,5-bisphosphate phosphodiesterase [PM] (raises the rate)
   rate = (k_PIP2hyd * PIP2_bound_PM * PLC_act_PM)
   with k_PIP2hyd = 1.188 um2.molecules-1.s-1
   in PM

This is Spatial Organization Models (Virtual Cell model, repository virtualcell/vcdb).



1D and 3D models (1 physiological biomodel with several applications determined by respective geometries and parameters) for PIP2 Diffusion along a spiny Purkinje dendrite. 1D model geometry uses half of 300um long dendritic branch, represented by a 150um long straight line. Thus, a small length representing half of a dendritic segment spanning the stimulated spine is used for the constructed geometry (0.5 * (1/14 = 0.02714) = 0.0367) and for the experimentally derived geometry (0.5 * (1/11 = 0.0909) = 0.0454). Brown et al 2008 Biophysical Journal